Text mining of the figure suggests these Homo sapiens genes: UCA1, AGO2, ZEB2, ZEB1, CREB1, BCL2, RAB22A, SOX4, CDH1, FSCN1, MMP7, HMGB1, FGFR1, CTNNB1

Caption: Regulating mechanisms of UCA1 in multiple human cancers. (A) UCA1 acted as a ceRNA to bind with miR-204-5p to increase the expression of CREB1, BCL2 and RAB22A. (B) UCA1 functioned as a ceRNA to bind with miR-204 to upregulate SOX4 expression level. (C) Increased UCA1 could upregulate N-cadherin and vimentin expression, while E-cadherin, an epithelial marker, was downregulated. (D) UCA1 served as an endogenous sponge of miR-143 to increase the expression of HMGB1 then promote EMT process. (E) Silencing UCA1 could repress the expression of FGFR1to inhibit the activation of ERK signaling pathway. (F) UCA1 could regulate the expression of β-catenin to activate Wnt/β-catenin signaling pathway. (G) The PI3K/AKT signaling pathway was activated when UCA1 was highly expressed.
Paper: The prognostic value and mechanisms of lncRNA UCA1 in human cancer. Fei Yao, et al. Cancer Manag Res. 2019;11:7685-7696. PMC6698587, F1
Pathway figure: Regulating mechanisms of UCA1 in multiple human cancers
